Aggressive behavior enabled by chd3 Drer
Organism: Danio rerio
Type: Gene Ontology causal activity model

Activities:
1. activity of chd3 [PMID 39988727]
   is causally upstream of or within social behavior [PMID 39988727]

2. activity of chd3 [PMID 39988727]
   is causally upstream of or within aggressive behavior [PMID 39988727]

Gene products: chd3